Cacybp (MGI:MGI:1270839)
Organism: Mus musculus
Type: Gene Ontology causal activity model

Annotated activities:
- Cacybp acts causally upstream of or within cellular response to leukemia inhibitory factor [expression pattern: PMID 20439489]
- Cacybp has protein binding; input S100a6 [physical interaction: PMID 9572262]
Other statements:
- Cacybp (located in cytoplasm) [direct assay: PMID 11927578]
- Cacybp (located in nuclear envelope lumen) [direct assay: PMID 11927578]